Reaction: ethylene glycol + 2 an oxidized cytochrome c550 = glycolaldehyde + 2 a reduced cytochrome c550
Not balanced or not checked.

The same reaction in each source database:
- MetaCyc: ethylene glycol + 2 an oxidized cytochrome c550 => glycolaldehyde + 2 a reduced cytochrome c550 + 2 H+

Names: alcohol dehydrogenase (cytochrome c)
EC numbers: 1.1.2.8 (alcohol dehydrogenase (cytochrome c))
Source identifiers: MetaCyc RXN1G01-41
MetaNetX MNXR165333
